Organism: Hyphomonas neptunium (strain ATCC 15444)

Sub-pathway: dimethylallyl diphosphate from (2E)-4-hydroxy-3-methylbutenyl diphosphate
Step 1 of 1: 4-hydroxy-3-methylbut-2-enyl diphosphate reductase, gene ispH (HNE_2713), UniProt Q0BYQ0, EC 1.17.7.4
  isopentenyl diphosphate + 2 oxidized [2Fe-2S]-[ferredoxin] + H2O = (2E)-4-hydroxy-3-methylbut-2-enyl diphosphate + 2 reduced [2Fe-2S]-[ferredoxin] + 2 H(+) [RHEA:24488]
  dimethylallyl diphosphate + 2 oxidized [2Fe-2S]-[ferredoxin] + H2O = (2E)-4-hydroxy-3-methylbut-2-enyl diphosphate + 2 reduced [2Fe-2S]-[ferredoxin] + 2 H(+) [RHEA:24825]
  Cofactors: [4Fe-4S] cluster
  Evidence for the pathway: by sequence model

Pathway: dimethylallyl diphosphate biosynthesis (isoprenoid biosynthesis) in Hyphomonas neptunium (strain ATCC 15444).
